ESRP1: innate immunity interactions
Curated in InnateDB. Organism: Homo sapiens.

BMI1 physically associates with ESRP1 (physical association). coimmunoprecipitation, epithelial cell, prostate gland, PMID 24457600